Organism: Vibrio atlanticus (strain LGP32) (Vibrio splendidus (strain Mel32))

Member: N-acetylmuramic acid 6-phosphate etherase, gene murQ (VS_0544), UniProt B7VJM5, EC 4.2.1.126
  N-acetyl-D-muramate 6-phosphate + H2O = N-acetyl-D-glucosamine 6-phosphate + (R)-lactate [RHEA:26410]
  Function: Specifically catalyzes the cleavage of the D-lactyl ether substituent of MurNAc 6-phosphate, producing GlcNAc 6-phosphate and D-lactate. Together with AnmK, is also required for the utilization of anhydro-N-acetylmuramic acid (anhMurNAc) either imported from the medium or derived from its own cell wall murein, and thus plays a role in cell wall recycling.
  Evidence for the pathway: by sequence model

Pathway: N-acetylmuramate degradation (amino-sugar metabolism) in Vibrio atlanticus (strain LGP32) (Vibrio splendidus (strain Mel32)).
